Organism: Homo sapiens
Category: Metabolic

Description
Metabolites of Template2MD are predicted with biotransformer.

Proteins
Cytochrome P450 1A2 (CYP1A2, P05177)

Compounds and other labels in the diagram
Liver; Midodrine

References
PMID 35536252

Pathway: Template2MD Predicted Metabolism Pathway (PW176221)